Reaction: dammarenediol-II,[reduced NADPH---hemoprotein reductase]:oxygen oxidoreductase (12beta-hydroxylating)
KEGG reaction R10540

## Equation
Dammarenediol-II + [Reduced NADPH---hemoprotein reductase] + Oxygen <=> Protopanaxadiol + [Oxidized NADPH---hemoprotein reductase] + H2O

## Compounds
- H2O (C00001, H2O)
- Oxygen (C00007, O2)
- [Reduced NADPH---hemoprotein reductase] (C03024)
- [Oxidized NADPH---hemoprotein reductase] (C03161)
- Dammarenediol-II (C19829, C30H52O2)
- Protopanaxadiol (C20715, C30H52O3)

## Substrate-product pairs
- Dammarenediol-II / Protopanaxadiol (RC00661)

## Pathways
- Biosynthesis of various plant secondary metabolites (map00999)
- Biosynthesis of secondary metabolites (map01110)

## Enzymes
- dammarenediol 12-hydroxylase (EC 1.14.14.120)
- Transferred to (EC 1.14.13.183)

## Orthologs
- dammarenediol 12-hydroxylase (CYP716A47, PPDS, K20545)

## Cross-references
- RHEA: 38582
